Reaction: H(+) [side 1] + ADP [side 1] + Heme [side 1] + phosphate [side 1] = ATP [side 1] + Heme [side 2] + H2O [side 1]
Mass and charge balanced. Transport between compartments.
Compounds:
- H(+) (MNXM1; mnx:PROTON), H, charge 1, SMILES [H+]
- ADP (MNXM40333; chebi:456216), C10H12N5O10P2, charge -3, SMILES NC1=NC=NC2=C1N=CN2[C@@H]1O[C@H](COP(=O)([O-])OP(=O)([O-])[O-])[C@@H](O)[C@H]1O
- Heme (MNXM78362; seedM:cpd00028), C34H30FeN4O4, charge -2, SMILES C=CC1=C(C)C2=N/C1=C\C1=C(C)C(CCC(=O)[O-])=C3/C=C4\N=C(/C=C5/C(C)=C(C=C)/C(=C/2)N5[Fe]N13)C(C)=C4CCC(=O)[O-]
- phosphate (MNXM9; chebi:43474), HO4P, charge -2, SMILES [H]OP(=O)([O-])[O-]
- ATP (MNXM3; chebi:30616), C10H12N5O13P3, charge -4, SMILES NC1=NC=NC2=C1N=CN2[C@@H]1O[C@H](COP(=O)([O-])OP(=O)([O-])OP(=O)([O-])[O-])[C@@H](O)[C@H]1O
- H2O (WATER; mnx:WATER), H2O, charge 0, SMILES [H]O[H]

The same reaction in each source database:
- ModelSEED: H2O [inside] + ATP [inside] + Heme [outside] = ADP [inside] + Phosphate [inside] + Heme [inside] + H+ [inside]

Names: Heme transport via ABC system; HEMEti; Heme-ABC transport; HemetransportviaABCsystem

Source identifiers: ModelSEED rxn05148
MetaNetX MNXR134801
